MNXR167900: reaction in the MetaNetX namespace

Reaction: (9Z)-octadecenoate (MNXM1364393) + H(+) (MNXM1) + 1-O-hexadecyl-sn-glycero-3-phosphocholine (MNXM60417) = 1-O-hexadecyl-2-(9Z)-octadecenoyl-sn-glycero-3-phosphocholine (MNXM734208) + H2O (WATER)
Mass and charge balanced.

The same reaction in each source database:
- Rhea 40915: 1-O-hexadecyl-2-(9Z)-octadecenoyl-sn-glycero-3-phosphocholine + H2O = 1-O-hexadecyl-sn-glycero-3-phosphocholine + (9Z)-octadecenoate + H(+)
